MNXR184724: angelicin synthase

Reaction: angelicin (MNXM3913) + acetone (MNXM398) + Flavin (MNXM729101) + 2 H2O (WATER) = Reduced flavin (MNXM728242) + O2 (MNXM735438) + (R)-columbianetin (MNXM735873)
Not balanced or not checked.
EC numbers: 1.14.14.148 (angelicin synthase)

The same reaction in each source database:
- ModelSEED rxn42636: O2 + Columbianetin + Reduced flavin = 2 H2O + H+ + Acetone + Angelicin + Flavin
